SPARCL1 (SPARC-like 1 (hevin))
Signalling relations curated in SPIKE. Organism: Homo sapiens.

Interacts with: SKIL (Y2H) [PMID 15231748]; DISC1 (Y2H) [PMID 17043677, 17145710]; PRNP (IP) [PMID 16713569]